N-monoacetylchitobiose 6'-phosphate (cpd33279) in ModelSEED biochemistry

formula C14H26N2O13P, charge -1, mass 461.339; SMILES CC(=O)N[C@H]1[C@H](O[C@H]2[C@H](O)[C@@H]([NH3+])C(O)O[C@@H]2CO)O[C@H](COP(=O)([O-])[O-])[C@@H](O)[C@@H]1O; InChIKey YSOAJKLNVFWXBW-UEVOBBHASA-M

Synonyms: 2-acetamido-2-deoxy-6-O-phosphonato-beta-D-glucopyranosyl-(1->4)-2-azaniumyl-2-deoxy-D-glucopyranose; 4-O-(2-acetamido-2-deoxy-6-O-phosphonato-beta-D-glucopyranosyl)-2-azaniumyl-2-deoxy-D-glucopyranose; N'-monoacetylchitobiose-6'-phosphate; N-monoacetylchitobiose-6-phosphate; N-monoacetylchitobiose-6-phosphate(1-)

MetaCyc CPD0-2501; ChEBI 71315

Formed in:
- H2O + chitobiose-6-phosphate <=> Acetate + N-monoacetylchitobiose 6'-phosphate (rxn40761, EC 3.5.1.105)
Consumed in:
- H2O + N-monoacetylchitobiose 6'-phosphate => GLUM + N-Acetyl-D-glucosamine 6-phosphate (rxn42471, EC 3.2.1.86)